tomatidine
Homo sapiens, Comparative Toxicogenomics Database, MeSH C003677

Tomatidine results in decreased expression of protein:
- MMP2, MMP9, RELA (PMID 23566884)

Tomatidine results in decreased phosphorylation of protein:
- MAPK1, MAPK3 (PMID 23566884)

Tomatidine results in decreased expression of mRNA:
- MMP2, MMP9 (PMID 23566884)

Tomatidine results in increased expression of mRNA:
- RECK, TIMP1 (PMID 23566884)

Tomatidine results in decreased activity of protein:
- BCHE (PMID 31152736)

Interactions in context:
- tomatidine inhibits the reaction [Tetradecanoylphorbol Acetate results in increased expression of MMP2 protein modified form] (PMID 31545954)
- tomatidine inhibits the reaction [Tetradecanoylphorbol Acetate results in increased expression of MMP9 protein] (PMID 31545954)

Effects on cell and tissue processes:
- tomatidine results in increased negative regulation of ERK1 and ERK2 cascade, in Cell Line, Tumor (PMID 31545954)
- tomatidine results in increased negative regulation of p38MAPK cascade, in Cell Line, Tumor (PMID 31545954)
- tomatidine results in increased negative regulation of protein localization to nucleus, in Cell Line, Tumor (PMID 31545954)
- [tomatidine results in increased negative regulation of protein localization to nucleus] which affects the localization of FOS protein, in Cell Line, Tumor (PMID 31545954)
- tomatidine inhibits the reaction [Tetradecanoylphorbol Acetate results in increased positive regulation of protein localization to nucleus], in Cell Line, Tumor (PMID 31545954)
- [epigallocatechin gallate affects regulation of cellular metabolic process] which results in increased abundance of tomatidine, in HT29 Cells (PMID 32512070)
